Pathway figure: P38G in Cancer: From review to outlook
Paper: The Role of p38γ in Cancer: From review to outlook. Wentao Xu, et al. Int J Biol Sci. 2021;17(14):4036-4046. PMC8495394, F3
Candidate Homo sapiens genes, from OCR of the figure and alias matching: F3, RHOC, GATA3, ERBB4, SUZ12, CTNNB1, TF, PFKFB3

Caption: Multiple signaling pathways that p38γ mainly involved in a range of cancer diseases. (1) p38γ regulates the ubiquitination of RhoC related to metastasis to control cell movement and promote the metastasis of BC. (2) ErbB2/ErbB4/p38γ/GATA3/miR-200b/Suz12 pathway promotes the acquisition of the EMT phenotype, which may mediate the aggressiveness of BC. (3) The silencing of p38γ in intestinal epithelial cells can reduce the expression of pro-inflammatory cytokines and the activity of β-Catenin/Wnt pathway in colon tissue, thereby successfully linking inflammation with CRC, leading to tumorigenesis of CRC. (4) Upregulated p38γ can phosphorylate Hsp27 protein by activating the downstream kinase MK2, which binds to transcription factor proteins such as Sox2, Oct4, and Nanog to cause ubiquitination and degradation, thereby inhibiting the cancer stem cell characteristics and tumor initiating ability of NSCLC. (5) As the upstream of p38γ, K-Ras promotes the activation of p38γ, increases the expression of PFKFB3 and GLUT2, thus encourages aerobic glycolysis and facilitates the occurrence of PDAC. Throughout the process, cytokines such as TNF-α and IL-6 produced by p38γ link the inflammation and cancer; PFD is able to specifically inhibit the phosphorylation of p38γ.
